EC 2.7.7.30, fucose-1-phosphate guanylyltransferase (SABIO-RK enzyme)
Other names: GTP:beta-L-fucose-1-phosphate guanylyltransferase; GDP fucose pyrophosphorylase; guanosine diphosphate L-fucose pyrophosphorylase; GDP-L-fucose pyrophosphorylase; GDP-fucose pyrophosphorylase; GTP:L-fucose-1-phosphate guanylyltransferase
Class: Transferases > Transferring phosphorous-containing groups > Nucleotidyltransferases

Reactions measured:
- GTP + L-Fucose 1-phosphate <-> Diphosphate + GDP-L-fucose